3-O-(alpha-L-fucosyl)-L-seryl-[protein] (cpd43244) in ModelSEED biochemistry

Formed in:
- GDP-beta-L-fucose + L-seryl-[protein] <=> GDP + H+ + 3-O-(alpha-L-fucosyl)-L-seryl-[protein] (rxn55506)
Consumed in:
- UDP-glucose + 3-O-(alpha-L-fucosyl)-L-seryl-[protein] <=> UDP + H+ + 3-O-(beta-D-glucosyl-(1->3)-alpha-L-fucosyl)-L-seryl-[protein] (rxn56944)